Adenosylcobalamin biosynthesis in Geobacter sp. (strain M21)

Class: Cofactor biosynthesis

Sub-pathway: cob(II)yrinate a,c-diamide from sirohydrochlorin (anaerobic route)
Step 6 of 10: Cobalt-precorrin-5B C(1)-methyltransferase, gene cbiD (GM21_3610), UniProt C6E679, EC 2.1.1.195
  Co-precorrin-5B + S-adenosyl-L-methionine = Co-precorrin-6A + S-adenosyl-L-homocysteine [RHEA:26285]
  Evidence for the pathway: by sequence model
